Candidate Homo sapiens genes, from OCR of the figure and alias matching: TP53, LUM, NEDE, MVK, MVD, TH

Caption: Metabolic pathway map of the terpenoid-related biosynthesis pathways. Small squares and circles indicate the expressed levels of unigenes/metabolites, and red/green/yellow graphics indicates up/down/both up- and downregulated genes or metabolites in the AS group
Paper: Transcriptome and metabolome analyses revealed the main profiles contributing the mild aroma characteristics of Artemisia stolonifera. Ye Cao, et al. Front Plant Sci. 2025 Nov 26;16(NA). PMC12689896, F7
Pathway figure: Metabolic pathway map of the terpenoid-related biosynthesis pathways
